The Mambalgin (Mambalgin) Family (TC 8.B.23)

Transporter Classification Database family. Class 8: Accessory Factors Involved in Transport; subclass 8.B: Ribosomally synthesized protein/peptide toxins/agonists that target channels and carriers. Superfamily: Aerolysin Superfamily.

8.A.23 The Mambalgin (Mambalgin) Family Mambalgins are a novel class of snake venom components that exert potent analgesic effects mediated through the inhibition of acid-sensing ion channels (ASICs; TC# 1.A.6). The 57-residue polypeptide mambalgin-2 (Ma-2) was synthesized by using a combination of solid-phase peptide synthesis and native chemical ligation. The structure of the synthetic toxin, determined using homonuclear NMR, revealed an unusual three-finger toxin fold reminiscent of functionally unrelated snake toxins (Schroeder et al. 2014). Electrophysiological analysis of Ma-2 on wild-type and mutant ASIC1a receptors allowed the identification of α-helix 5, which borders on the functionally critical acidic pocket of the channel, as a major part of the Ma-2 binding site. This region is also crucial for the interaction of ASIC1a with the spider toxin PcTx1, thus suggesting that the binding sites for these toxins substantially overlap. The binding site and mechanism of inhibition on ASIC1a has been determined, and it binding accounts for its pain relieving activity (Salinas et al. 2014).